GRM2: pathway-derived functional interactions
Reactome functional interaction network. Organism: Homo sapiens.

GRM2 is acted on by [catalysis] GRK1, GRK2, GRK3, GRK4, GRK5, GRK6, GRK7.
GRM2 is acted on by [expression control] REST.
GRM2 is functionally linked, without direction, to [same complex, shared input] ARRB1, ARRB2, GNAI1, GNAI2, GNAI3, GNAO1, GNAT3, GNB1, GNG10, GNG12, GNG13, GNG2, GNG3, GNG4, GNG5, GNG7, GNG8, GNGT1, GNGT2.
GRM2 is inhibited by (-) [inhibition] GPSM1, GPSM3.